Type: protein
Organism: Homo sapiens

Curated causal relations that act on it:
1. ELOC (Elongin-C) up-regulates [this protein] by phosphorylation at Ser183 (KPKKVAKsPAKAKAV).
  Evidence (PMID 20551309; Homo sapiens, HeLa cell): Our results also show the potential function of p-tefb phosphorylation of h1, namely, to increase h1 dissociation from actively transcribed dna. P-tefb preferentially phosphorylates the ser-183 phosphorylation site of [this protein]

Regulated entity: H1-1
Identifier: Q02539
Protein name: Histone H1.1